Adra2a (MGI:MGI:87934)
Organism: Mus musculus
Type: Gene Ontology causal activity model

Annotated activities:
- Adra2a has adrenergic receptor activity [PMID 15218143]
- Adra2a has alpha2-adrenergic receptor activity [PMID 12068299]
- Adra2a acts causally upstream of or within G protein-coupled receptor signaling pathway [PMID 15218143]
- Adra2a acts causally upstream of or within fear response [PMID 15105370]